Reaction: CMP-N-acetyl-beta-neuraminate (MNXM1103953) + H(+) (MNXM1) + O2 (MNXM735438) + NADPH (MNXM738702) = CMP-N-glycoloyl-beta-neuraminate (MNXM1104124) + NADP(+) (MNXM5) + H2O (WATER)
Mass and charge balanced.
Compounds:
- CMP-N-acetyl-beta-neuraminate (MNXM1103953; chebi:57812), C20H29N4O16P, charge -2, SMILES CC(=O)N[C@H]1[C@H]([C@H](O)[C@H](O)CO)O[C@](OP(=O)([O-])OC[C@H]2O[C@@H](N3C=CC(N)=NC3=O)[C@H](O)[C@@H]2O)(C(=O)[O-])C[C@@H]1O
- H(+) (MNXM1; mnx:PROTON), H, charge 1, SMILES [H+]
- O2 (MNXM735438; chebi:15379), O2, charge 0, SMILES O=O
- NADPH (MNXM738702; chebi:57783), C21H26N7O17P3, charge -4, SMILES NC(=O)C1=CN([C@@H]2O[C@H](COP(=O)([O-])OP(=O)([O-])OC[C@H]3O[C@@H](N4C=NC5=C4N=CN=C5N)[C@H](OP(=O)([O-])[O-])[C@@H]3O)[C@@H](O)[C@H]2O)C=CC1
- CMP-N-glycoloyl-beta-neuraminate (MNXM1104124; chebi:58376), C20H29N4O17P, charge -2, SMILES NC1=NC(=O)N([C@@H]2O[C@H](COP(=O)([O-])O[C@@]3(C(=O)[O-])C[C@H](O)[C@@H](NC(=O)CO)[C@H]([C@H](O)[C@H](O)CO)O3)[C@@H](O)[C@H]2O)C=C1
- NADP(+) (MNXM5; chebi:58349), C21H25N7O17P3, charge -3, SMILES NC(=O)C1=CC=C[N+]([C@@H]2O[C@H](COP(=O)([O-])OP(=O)([O-])OC[C@H]3O[C@@H](N4C=NC5=C4N=CN=C5N)[C@H](OP(=O)([O-])[O-])[C@@H]3O)[C@@H](O)[C@H]2O)=C1
- H2O (WATER; mnx:WATER), H2O, charge 0, SMILES [H]O[H]

The same reaction in each source database:
- BiGG: H2O H2O + Nicotinamide adenine dinucleotide phosphate + CMP-N-glycoloylneuraminate = H+ + Nicotinamide adenine dinucleotide phosphate - reduced + O2 O2 + CMP-N-acetylneuraminate
- BiGG: H2O H2O + Nicotinamide adenine dinucleotide phosphate + (2R,4S,5R,6R)-2-[({[(2R,3S,4R,5R)-5-(4-amino-2-oxo-1,2-dihydropyrimidin-1-yl)-3,4-dihydroxyoxolan-2-yl]methoxy}phosphinato)oxy]-4-hydroxy-5-(2-hydroxyacetamido)-6-[(1R,2R)-1,2,3-trihydroxypropyl]oxane-2-carboxylate = H+ + Nicotinamide adenine dinucleotide phosphate - reduced + O2 O2 + CMP-N-acetylneuraminate
- ModelSEED: NADPH + O2 + H+ + CMP-N-acetylneuraminate = H2O + NADP + CMP-NeuNGc
- VMH: O2 + h + Nicotinamide adenine dinucleotide phosphate - reduced + CMP-N-acetyl-beta-neuraminate(2-) => Water + Nicotinamide adenine dinucleotide phosphate + (2R,4S,5R,6R)-2-[({[(2R,3S,4R,5R)-5-(4-amino-2-oxo-1,2-dihydropyrimidin-1-yl)-3,4-dihydroxyoxolan-2-yl]methoxy}phosphinato)oxy]-... 

Names: CMP-N-acetylneuraminate monooxygenase, NADH; Cytidine monophospho-N-acetylneuraminic acid hydroxylase; CMP-N-acetylneuraminate hydroxylase; 1.14.13.45-RXN.c.metaexp.NADP_NADPH; CMP-N-acetylneuraminate monooxygenase; CMP-Neu5Ac hydroxylase
EC numbers: 1.14.18.2 (CMP-N-acetylneuraminate monooxygenase)
Source identifiers: BiGG CACNAO, BiGG r0268, ModelSEED rxn35619, VMH r0268
MetaNetX MNXR189040
